MNXR203793: reaction in the MetaNetX namespace

Reaction: AH2 + 3,5-diiodothyronamine = iodide + A + 3-iodothyronamine
Not balanced or not checked.

The same reaction in each source database:
- Rhea 83823: 3-iodothyronamine + iodide + A + H(+) = 3,5-diiodothyronamine + AH2
